Relations of Homo sapiens SNW1 in Comparative Toxicogenomics Database, through Pathway Commons
This database curates links between chemicals and genes. Its gene-to-gene pairs are inferred by rule, often only because both genes are linked to the same chemical, so the cited papers may not show a direct effect.

SNW1 has its state changed by ABCB1 [PMID 25728017, 28903495]; ALAD [PMID 16341691, 19515364, 20510440, 28903495, 30025905, 30081045]; ALDH2 [PMID 28212632, 28903495]; BACH1 [PMID 28903495, 36096218]; GCLM [PMID 25728017, 28903495]; GSTT1 [PMID 25728017, 28903495]; HECTD4 [PMID 28212632, 28903495]; MT2A [PMID 22005883, 28903495]; MYL2 [PMID 28212632, 28903495]; OGA; SLC11A2 [PMID 25483413, 28903495]; SLC4A7 [PMID 17687451, 28903495]; STIM1 [PMID 24953315, 28903495]; TRPC1 [PMID 24953315, 28903495]; VDR [PMID 19515364, 20692022, 23433214, 28903495].
SNW1 is affected by 17beta-estradiol [PMID 27026707]; 2,3,7,8-tetrachlorodibenzodioxine [PMID 19684285]; 4,4'-sulfonyldiphenol [PMID 31945527]; FR900359 [PMID 37730182]; Glyphosate [PMID 31295307]; N(alpha)-methyl-L-tryptophan [PMID 31054353]; Resveratrol [PMID 23557933]; aflatoxin B1 [PMID 27153756]; atrazine [PMID 22378314]; bisphenol A [PMID 37567409]; caffeine [PMID 35688186]; cycloheximide [PMID 19684285]; cyclosporin A [PMID 25562108]; deoxynivalenol [PMID 31863870, 35307453]; dicrotophos [PMID 28302478]; doxorubicin [PMID 29803840]; enzalutamide [PMID 30940724]; enzyme inhibitor [PMID 23301498]; ivermectin [PMID 32959892]; lead(0) [PMID 28903495]; ozone [PMID 35430440]; phenobarbital [PMID 19159669]; ribonucleotide; sunitinib [PMID 31533062]; tetrahydropalmatine [PMID 20109541].